Evolution of the chloroplast division machinery
The evolution of the regulatory mechanism of chloroplast division. Kumiko Okazaki, et al. Plant Signal Behav. 2010 Feb;5(2):164-167. PMC2884125, F1

Evolution of the chloroplast division machinery. The division complex of algae and land plants include FtsZ and ARC 6, both of which are descended from the cell division machinery of cyanobacteria. DR P5B was added after endosymbiosis. PDV2 was acquired by a common ancestor of land plants. PDV1 and PARC 6 emerged by gene duplication of PDV2 and ARC 6, respectively, in a common ancestor of vascular plants (Ferns and seed plants). The site of the FtsZ ring formation is determined by the MinD and MinE proteins which are descended from cyanobacteria, the ARC 3 protein which is specific to green algae and land plants, and land-plant specific protein MCD1. The inset diagram shows the pathway of chloroplast division complex assembly in green algae and land plants.
